MNXR147885: reaction in the MetaNetX namespace

Reaction: D-lombricine (MNXM5700) + ornithine (MNXM741174) = D-serine (MNXM694) + arginine (MNXM739526)
Not balanced or not checked.

The same reaction in each source database:
- KEGG R02854: D-Serine + Amino acid(Arg-) <=> D-Lombricine + Ornithine
- ModelSEED rxn39369: D-Serine + Amino acid(Arg-) = D-Lombricine + Ornithine
